MNXR148061: enoyl-CoA hydratase

Reaction: a 2,3,4-saturated (3R)-3-hydroxyacyl-CoA = a (2Z)-2-enoyl-CoA + H2O
Not balanced or not checked.
Compounds:
- a 2,3,4-saturated (3R)-3-hydroxyacyl-CoA (MNXM731620; metacycM:D-3-HYDROXYACYL-COA), C25H37N7O18P3S*, charge -4, SMILES [*]C[C@@H](O)CC(=O)SCCNC(=O)CCNC(=O)[C@H](O)C(C)(C)COP(=O)([O-])OP(=O)([O-])OC[C@H]1O[C@@H](N2C=NC3=C2N=CN=C3N)[C@H](O)[C@@H]1OP(=O)([O-])[O-]
- a (2Z)-2-enoyl-CoA (MNXM743849; metacycM:Cis-2-enoyl-CoAs), C25H35N7O17P3S*, charge -4, SMILES [*]C/C=C\C(=O)SCCNC(=O)CCNC(=O)[C@H](O)C(C)(C)COP(=O)([O-])OP(=O)([O-])OC[C@H]1O[C@@H](N2C=NC3=C2N=CN=C3N)[C@H](O)[C@@H]1OP(=O)([O-])[O-]
- H2O (WATER; mnx:WATER), H2O, charge 0, SMILES [H]O[H]
EC numbers: 4.2.1.17 (enoyl-CoA hydratase)

The same reaction in each source database:
- MetaCyc RXN-17475: a 2,3,4-saturated (3R)-3-hydroxyacyl-CoA <=> a (2Z)-2-enoyl-CoA + H2O
